A drug

Properties:
Formula: (C50H67N7O8)2. 9H2O
Exact mass: 1949.1053
Mol weight: 1950.35

Efficacy:
Antiviral, NS5A inhibitor

Targets:
HCV NS5A

Pathways of the targets:
Viral genome structure (ko03230)
Viral replication (ko03240)
Hepatitis C (ko05160)

Class:
Antiviral
DG03198  Anti-HCV agent
DG01999  HCV NS5A inhibitor

This drug is Ombitasvir hydrate (JAN).
KEGG drug D10598
Also called: Ombitasvir heminonahydrate

Classification:
Drug groups > Antiviral > DG03198  Anti-HCV agent > DG01999  HCV NS5A inhibitor > DG01819  Ombitasvir
Antimicrobials > Antivirals > Genome replication inhibitor > HCV NS5A/NS5B inhibitor

Comment:
Treatment of hepatitis C
Chemical structure group: DG01819

Cross-references:
CAS: 1456607-70-7
PubChem: 254741560
